Organism: Mus musculus
Assembly: Heterodimer

Components:
- Itgb1 (Integrin beta-1, UniProt P09055), 1 copy
- Itga6 (Integrin alpha-6, UniProt Q61739), 1 copy

Evidence: biological system reconstruction evidence based on inference from background scientific knowledge used in manual assertion (ECO:0005547)
References: PMID 19693543, PMID 12297042

Complex: Integrin alpha6-beta1 complex
Complex Portal accession: CPX-3119
Also called: alpha-6/beta-1 integrin complex; α6β1 integrin complex

Cell adhesion, bi-directional signaling receptor which functions as a link between the extra-cellular matrix and the cytoskeleton. Receptor for laminin on platelets.

Properties: Heterodimer of an alpha and a beta subunit. The alpha subunit is composed of an heavy and a light chain linked by a disulfide bond. The ligand-binding site forms in a region at the intersection of the integrin alpha-chain beta-propeller and the betaI domain, with the alpha chain being central in determining ligand specificity.

Gene Ontology: alpha6-beta1 integrin complex (GO:0034675); transmembrane signaling receptor activity (GO:0004888); integrin-mediated signaling pathway (GO:0007229); cell-matrix adhesion (GO:0007160); platelet activation (GO:0030168)